Ubiquinone biosynthesis in Mus musculus (Mouse)

Class: Cofactor biosynthesis

Member: 4-hydroxybenzoate polyprenyltransferase, mitochondrial, gene Coq2, UniProt Q66JT7, EC 2.5.1.39
  an all-trans-polyprenyl diphosphate + 4-hydroxybenzoate => a 4-hydroxy-3-(all-trans-polyprenyl)benzoate + diphosphate [RHEA:44504] PMID:20526342
  all-trans-decaprenyl diphosphate + 4-hydroxybenzoate => 4-hydroxy-3-(all-trans-decaprenyl)benzoate + diphosphate [RHEA:44564] PMID:20526342
  all-trans-nonaprenyl diphosphate + 4-hydroxybenzoate => 4-hydroxy-3-(all-trans-nonaprenyl)benzoate + diphosphate [RHEA:17709] PMID:20526342
  Cofactors: Mg(2+)
  Location: Mitochondrion inner membrane; Multi-pass membrane protein; Matrix side
  Evidence for the pathway: curator inference (PMID:20526342)
Member: Ubiquinone biosynthesis O-methyltransferase, mitochondrial, gene Coq3, UniProt Q8BMS4, EC 2.1.1.64, 2.1.1.-, 2.1.1.114
  3,4-dihydroxy-5-(all-trans-decaprenyl)benzoate + S-adenosyl-L-methionine = 4-hydroxy-3-methoxy-5-(all-trans-decaprenyl)benzoate + S-adenosyl-L-homocysteine + H(+) [RHEA:44492]
  a 3-demethylubiquinone + S-adenosyl-L-methionine = a ubiquinone + S-adenosyl-L-homocysteine [RHEA:81215]
  3-demethylubiquinol-10 + S-adenosyl-L-methionine = ubiquinol-10 + S-adenosyl-L-homocysteine + H(+) [RHEA:44412]
  Cofactors: Mg(2+)
  Location: Mitochondrion inner membrane; Peripheral membrane protein; Matrix side
  Evidence for the pathway: by sequence model
Member: Ubiquinone biosynthesis protein COQ4 homolog, mitochondrial, gene Coq4, UniProt Q8BGB8, EC 4.1.1.130
  4-hydroxy-3-methoxy-5-(all-trans-decaprenyl)benzoate + H(+) = 2-methoxy-6-(all-trans-decaprenyl)phenol + CO2 [RHEA:81275]
  Cofactors: Zn(2+)
  Location: Mitochondrion inner membrane; Peripheral membrane protein; Matrix side
  Function: Lyase that catalyzes the C1-decarboxylation of 4-hydroxy-3-methoxy-5-(all-trans-decaprenyl)benzoic acid into 2-methoxy-6-(all-trans-decaprenyl)phenol during ubiquinone biosynthesis.
  Evidence for the pathway: by sequence model
Member: 2-methoxy-6-polyprenyl-1,4-benzoquinol methylase, mitochondrial, gene Coq5, UniProt Q9CXI0, EC 2.1.1.201
  2-methoxy-6-(all-trans-decaprenyl)benzene-1,4-diol + S-adenosyl-L-methionine = 5-methoxy-2-methyl-3-(all-trans-decaprenyl)benzene-1,4-diol + S-adenosyl-L-homocysteine + H(+) [RHEA:44764]
  Location: Mitochondrion inner membrane; Peripheral membrane protein; Matrix side
  Evidence for the pathway: by sequence model
Member: Ubiquinone biosynthesis monooxygenase COQ6, mitochondrial, gene Coq6, UniProt Q8R1S0, EC 1.14.15.45, 1.14.15.46
  4-hydroxy-3-(all-trans-decaprenyl)benzoate + 2 reduced [2Fe-2S]-[ferredoxin] + O2 + 2 H(+) = 3,4-dihydroxy-5-(all-trans-decaprenyl)benzoate + 2 oxidized [2Fe-2S]-[ferredoxin] + H2O [RHEA:81259]
  2-methoxy-6-(all-trans-decaprenyl)phenol + 2 reduced [2Fe-2S]-[ferredoxin] + O2 + 2 H(+) = 2-methoxy-6-(all-trans-decaprenyl)benzene-1,4-diol + 2 oxidized [2Fe-2S]-[ferredoxin] + H2O [RHEA:81295]
  Cofactors: FAD
  Location: Mitochondrion inner membrane; Peripheral membrane protein; Matrix side. Golgi apparatus. Cell projection
  Evidence for the pathway: by sequence model
Member: NADPH-dependent 3-demethoxyubiquinone 3-hydroxylase, mitochondrial, gene Coq7, UniProt P97478, EC 1.14.13.253
  a 5-methoxy-2-methyl-3-(all-trans-polyprenyl)benzoquinone + NADH + O2 => a 3-demethylubiquinone + NAD(+) + H2O [RHEA:81211] PMID:20923139
  Cofactors: Fe cation
  Location: Mitochondrion inner membrane; Peripheral membrane protein; Matrix side
  Evidence for the pathway: experimental (PMID:20923139)
Member: Atypical kinase COQ8A, mitochondrial, gene Coq8a, UniProt Q60936, EC 2.7.-.-
  Regulation: Autoinhibited by the N-terminal domain, containing the KxGQ motif, that completely occludes the typical substrate binding pocket. Nucleotide-binding relieves inhibition.
  Location: Mitochondrion membrane; Single-pass membrane protein
  Function: Atypical kinase involved in the biosynthesis of coenzyme Q, also named ubiquinone, an essential lipid-soluble electron transporter for aerobic cellular respiration (PubMed:27499294). Its substrate specificity is still unclear: may act as a protein kinase that mediates phosphorylation of COQ3 (By similarity). According to other reports, acts as a small molecule kinase, possibly a lipid kinase that phosphorylates a prenyl lipid in the ubiquinone biosynthesis pathway, as suggested by its ability to bind coenzyme Q lipid intermediates (By similarity). However, the small molecule kinase activity was not confirmed by another publication (By similarity). Shows an unusual selectivity for binding ADP over ATP (By similarity).
  Evidence for the pathway: by similarity
Member: Atypical kinase COQ8B, mitochondrial, gene Coq8b, UniProt Q566J8, EC 2.7.-.-
  Location: Mitochondrion membrane; Single-pass membrane protein. Cytoplasm, cytosol. Cell membrane
  Function: Atypical kinase involved in the biosynthesis of coenzyme Q, also named ubiquinone, an essential lipid-soluble electron transporter for aerobic cellular respiration. Its substrate specificity is still unclear: may act as a protein kinase that mediates phosphorylation of COQ3 (By similarity). According to other reports, acts as a small molecule kinase, possibly a lipid kinase that phosphorylates a prenyl lipid in the ubiquinone biosynthesis pathway, as suggested by its ability to bind coenzyme Q lipid intermediates (By similarity). However, the small molecule kinase activity was not confirmed by another publication. Required for podocyte migration (By similarity).
  Evidence for the pathway: by similarity
Member: Ubiquinone biosynthesis protein COQ9, mitochondrial, gene Coq9, UniProt Q8K1Z0
  Location: Mitochondrion
  Function: Membrane-associated protein that warps the membrane surface to access and bind aromatic isoprenes with high specificity, including ubiquinone (CoQ) isoprene intermediates and presents them directly to COQ7, therefore facilitating the COQ7-mediated hydroxylase step (By similarity). Participates in the biosynthesis of coenzyme Q, also named ubiquinone, an essential lipid-soluble electron transporter for aerobic cellular respiration (PubMed:23255162, PubMed:25339443).
  Evidence for the pathway: experimental (PMID:23255162, PMID:25339443)
Member: All trans-polyprenyl-diphosphate synthase PDSS1, gene Pdss1, UniProt Q33DR2, EC 2.5.1.91
  7 isopentenyl diphosphate + (2E,6E)-farnesyl diphosphate => all-trans-decaprenyl diphosphate + 7 diphosphate [RHEA:27802]
  6 isopentenyl diphosphate + (2E,6E)-farnesyl diphosphate => all-trans-nonaprenyl diphosphate + 6 diphosphate [RHEA:55364] PMID:16262699
  Cofactors: Mg(2+)
  Location: Mitochondrion
Member: All trans-polyprenyl-diphosphate synthase PDSS2, gene Pdss2, UniProt Q33DR3, EC 2.5.1.91
  7 isopentenyl diphosphate + (2E,6E)-farnesyl diphosphate => all-trans-decaprenyl diphosphate + 7 diphosphate [RHEA:27802]
  6 isopentenyl diphosphate + (2E,6E)-farnesyl diphosphate => all-trans-nonaprenyl diphosphate + 6 diphosphate [RHEA:55364] PMID:16262699
  Location: Mitochondrion
  Function: Heterotetrameric enzyme that catalyzes the condensation of farnesyl diphosphate (FPP), which acts as a primer, and isopentenyl diphosphate (IPP) to produce prenyl diphosphates of varying chain lengths and participates in the determination of the side chain of ubiquinone (PubMed:16262699). Supplies nona and decaprenyl diphosphate, the precursors for the side chain of the isoprenoid quinones ubiquinone-9 (Q9) and ubiquinone-10 (Q10) respectively (PubMed:16262699). The enzyme adds isopentenyl diphosphate molecules sequentially to farnesyl diphosphate with trans stereochemistry (PubMed:16262699). May play a role during cerebellar development (PubMed:21871565). May regulate mitochondrial respiratory chain function (PubMed:18437205).
  Evidence for the pathway: experimental (PMID:16262699)
Member: NAD(P)H oxidoreductase RTN4IP1, mitochondrial, gene Rtn4ip1, UniProt Q924D0, EC 1.6.5.-
  a 3-demethylubiquinone + NADH + 2 H(+) = a 3-demethylubiquinol + NAD(+) [RHEA:83235]
  a 3-demethylubiquinone + NADPH + 2 H(+) = a 3-demethylubiquinol + NADP(+) [RHEA:83239]
  3-demethylubiquinone-10 + NADH + 2 H(+) = 3-demethylubiquinol-10 + NAD(+) [RHEA:83243]
  3-demethylubiquinone-10 + NADPH + 2 H(+) = 3-demethylubiquinol-10 + NADP(+) [RHEA:83247]
  Location: Mitochondrion matrix. Mitochondrion outer membrane
  Function: NAD(P)H oxidoreductase involved in the ubiquinone biosynthetic pathway (PubMed:37884807). Required for the O-methyltransferase activity of COQ3 (By similarity). Able to catalyze the oxidoreduction of 3-demethylubiquinone into 3-demethylubiquinol in vitro (By similarity). However, it is unclear if 3-demethylubiquinone constitutes a substrate in vivo (By similarity). May also play a role in the regulation of retinal ganglion cell (RGC) neurite outgrowth, and hence in the development of the inner retina and optic nerve (PubMed:26593267). Appears to be a potent inhibitor of regeneration following spinal cord injury (PubMed:12067236).
  Evidence for the pathway: experimental (PMID:37884807)
Member: UbiA prenyltransferase domain-containing protein 1, gene Ubiad1, UniProt Q9DC60, EC 2.5.1.-, 2.5.1.39
  menadiol + (2E,6E,10E)-geranylgeranyl diphosphate => menaquinol-4 + diphosphate [RHEA:74083]
  all-trans-decaprenyl diphosphate + 4-hydroxybenzoate => 4-hydroxy-3-(all-trans-decaprenyl)benzoate + diphosphate [RHEA:44564]
  Location: Endoplasmic reticulum membrane; Multi-pass membrane protein. Golgi apparatus membrane; Multi-pass membrane protein. Mitochondrion membrane; Multi-pass membrane protein
  Evidence for the pathway: by similarity
